Organisms with evidence: Pseudomonas aeruginosa, Xenorhabdus nematophila ATCC 19061
Source: MetaCyc
The source copy stores no step order; order and directions below are inferred from shared metabolites.

Steps:
1. L-tyrosine + D-ribulose 5-phosphate => (2S)-3-(4-hydroxyphenyl)-2-isocyanopropanoate + hydroxyacetone + phosphate + formaldehyde + H2O + H+ (EC 4.1.99.24)
   enzyme: L-tyrosine isonitrile synthase [Pseudomonas aeruginosa], encoded by pvcA (PA2254)
   enzyme: L-tyrosine isonitrile synthase [Xenorhabdus nematophila ATCC 19061], encoded by pvcA (XNC1_1221)
2. (2S)-3-(4-hydroxyphenyl)-2-isocyanopropanoate + 2-oxoglutarate + oxygen => (2E)-3-(4-hydroxyphenyl)-2-isocyanoprop-2-enoate + succinate + CO2 + H2O (EC 1.14.20.9)
   enzyme: tyrosine isonitrile desaturase [Pseudomonas aeruginosa], encoded by pvcB (PA2255); cofactors: Fe2+
3. (2E)-3-(4-hydroxyphenyl)-2-isocyanoprop-2-enoate + oxygen => (2E)-3-(3,4-dioxocyclohexa-1,5-dien-1-yl)-2-isocyanoprop-2-enoate + H2O
   enzyme: paerucumarin synthase [Pseudomonas aeruginosa], encoded by pvcC (PA2256)
4. (2E)-3-(3,4-dioxocyclohexa-1,5-dien-1-yl)-2-isocyanoprop-2-enoate + H+ => paerucumarin (spontaneous)
   enzyme: Pyoverdin chromophore biosynthetic protein PvcC [Pseudomonas aeruginosa], encoded by pvcC (PA2256)

Genes (3): pvcA, pvcB, pvcC

Pathway name: paerucumarin biosynthesis

Identifier: PWY-7955
Pathway class: Secondary Metabolite Biosynthesis
Expected taxonomic range: Pseudomonas
